Pathway figure: Key Signaling in Alcohol-Associated Liver Disease: The Role of Bile Acids
Paper: Key Signaling in Alcohol-Associated Liver Disease: The Role of Bile Acids. Grayson W. Way, et al. Cells. 2022 Apr;11(8):1374. PMC9031669, F2
Automatic matches of the figure's words to Homo sapiens gene names (unchecked): CYP7A1, CYP27A1, AKR1D1, CYP7B1, BAAT, GCA, MICE

Caption: Bile acid metabolism and enterohepatic circulation. The human liver produces 0.5 g of bile per day via de novo synthesis. Only 5% of the secreted daily amount of bile acids is lost as waste each day. Bile acid synthesis can occur via the classical (neutral) pathway or the alternative (acidic) pathway. The classical pathway is regulated by cholesterol 7α-hydroxylase (CYP7A1), the first enzyme and rate-limiting step in the pathway, which converts cholesterol to 7α-hydroxycholesterol. CYP7A1 is located in the endoplasmic reticulum of hepatocytes. The alternative pathway’s first enzyme is sterol 27-hydroxylase (CYP27A1), present in macrophages and other cells, which converts cholesterol to 27-hydroxycholesterol and is the rate-limiting step of the alternative pathway. The classical pathway accounts for 90% of synthesized bile acids through a multi-enzymatic step. In the classical pathway, 7α-hydroxycholesterol is converted to 7α-hydroxy-4-cholesten-3-one (C4) by 3β-hydroxy-Δ5-C27-steroid oxidoreductase (HSD3B7). The classical pathway then converts C4 to cholic acid (CA) or chenodeoxycholic acid (CDCA) by a multi-enzymatic step that includes microsomal sterol 12α-hydroxylase (CYP8B1), aldo-keto reductase 1D1 (AKR1D1), 3α-hydroxysteroid dehydrogenase (3αHSD), and CYP27A1. The alternative pathway mainly produces CDCA in a multi-step enzymatic process that includes CYP27A1, oxysterol 7α-hydroxylase (CYP7B1), AKR1D1, and 3αHSD, among others. CA and CDCA are conjugated with glycine or taurine by bile acid–CoA synthase (BACS) and bile acid–CoA: amino acid N-acetyltransferase (BAAT) to produce the conjugated bile acids glycocholic acid (GCA), taurocholic acid (TCA), glycochenodeoxycholic acid, and taurochenodeoxycholic acid (TCDCA). Mice also convert CDCA and ursodeoxycholic acid (UDCA) to α-muricholic acid (α-MCA) and β-muricholic acid (β-MCA) by cytochrome p450 2C70 (CYP2C70), which can then be conjugated with glycine and taurine. In the intestines, bile acids are deconjugated by bacterial bile salt hydrolases (BSHs). CA and CDCA undergo 7α-dehydroxylation to form (deoxycholic acid) DCA and lithocholic acid (LCA), respectively. 7β-dehydroxylation converts UDCA to LCA. The murine-specific bile acids created are murideoxycholic acid (MDCA), ω-muricholic acid (ω-MCA), hyocholic acid (HCA), and hyodeoxycholic acid (HDCA). Bile acids are further modified by dehydrogenation, dehydroxylation, oxidation, and epimerization; more recently, gut microbiota have been shown to conjugate amino acids to bile acids, termed microbially conjugated bile acids [].
